Reaction: ATP + L-alpha-Aminobutyrate + alpha-Aminoethylglutarate <-> ADP + Phosphate + alpha-Aminoethylglutaryl-L-alpha-aminobutyrate (SABIO-RK)

Rattus norvegicus: glutamate---cysteine ligase (EC 6.3.2.2).
  - ATP + alpha-Aminoethylglutarate + L-alpha-Aminobutyrate => alpha-Aminoethylglutaryl-L-alpha-aminobutyrate + ADP + Phosphate; rate law Michaelis-Menten; pH 8.2, 37 °C; concentration(ATP) 0.005 M, Km(L-alpha-Aminobutyrate) 0.0008 M, concentration(L-alpha-Aminobutyrate) 0 to 0.01 M, Vmax 0.003533 katal g^-1, concentration(alpha-Aminoethylglutarate) 0.02 M